a 1,2-diacyl-sn-glycero-3-phospho-(1D-myo-inositol) + 2 H2O = sn-glycero-3-phospho-1D-myo-inositol + 2 a carboxylate + 2 H(+)
Rhea reaction RHEA:32983

Left side:
- a 1,2-diacyl-sn-glycero-3-phospho-(1D-myo-inositol) [1-phosphatidyl-1D-myo-inositol(1−)]: CHEBI:57880; formula C11H16O13PR2, charge -1; SMILES *C(=O)OC[C@H](COP(=O)([O-])O[C@@H]1[C@H](O)[C@H](O)[C@@H](O)[C@H](O)[C@H]1O)OC(*)=O
- 2 x H2O [water]: CHEBI:15377; formula H2O, charge 0; SMILES O
Right side:
- sn-glycero-3-phospho-1D-myo-inositol [1-(sn-glycero-3-O-phosphonato)-1D-myo-inositol]: CHEBI:58444; formula C9H18O11P, charge -1; SMILES O=P([O-])(OC[C@H](O)CO)O[C@@H]1[C@H](O)[C@H](O)[C@@H](O)[C@H](O)[C@H]1O
- 2 x a carboxylate [carboxylic acid anion]: CHEBI:29067; formula CO2R, charge -1; SMILES [1*]C(=O)[O-]
- 2 x H(+) [hydron]: CHEBI:15378; formula H, charge 1; SMILES [H+]
Reaction SMILES (left to right): *C(=O)OC[C@H](COP(=O)([O-])O[C@@H]1[C@H](O)[C@H](O)[C@@H](O)[C@H](O)[C@H]1O)OC(*)=O.[H]O[H].[H]O[H]>>O=P([O-])(OC[C@H](O)CO)O[C@@H]1[C@H](O)[C@H](O)[C@@H](O)[C@H](O)[C@H]1O.[1*]C(=O)[O-].[1*]C(=O)[O-].[H+].[H+]
Status: approved, chemically balanced.

Enzymes curated in Swiss-Prot (1 proteins, 1 organisms):
- Saccharomyces cerevisiae (strain ATCC 204508 / S288c) (Baker's yeast): PLB1, Lysophospholipase 1 (P39105; physiological direction left-to-right; experimental; PMID:10497163, PMID:15588231)

Literature: PMID:15588231
